Insulin Pathway
Source: NCI Pathway Interaction Database, through Pathway Commons. Organism: Homo sapiens.
Genes (74): ABI1, ABI2, ADAP1, AKT1, AKT2, AKT3, APC, ARAP3, ARF6, ARHGEF4, BRK1, BTK, CAV1, CBL, CRK, CYFIP2, CYTH1, CYTH2, CYTH3, DAPP1, DOK1, EIF4EBP1, EPS8, EXOC1, EXOC2, EXOC3, EXOC4, EXOC5, EXOC6, EXOC7, EXOC8, F2RL2, FOXO3, GAB1, GRB10, GRB14, GRB2, GSN, HRAS, INPP5D, INS, INSR, IRS1, ITK, MTOR, NCK1, NCK2, NCKAP1, PARD6A, PDPK1, PIK3CA, PIK3R1, PLEKHA1, PLEKHA2, PRKCI, PRKCZ, PTPN1, PTPN11, PTPN2, RAC1, RAPGEF1, RASA1, RHOQ, RPS6KB1, SCNN1A, SGK1, SH2B2, SHC1, SORBS1, SOS1, TRIP10, VAV2, WASF1, WASF2
Small molecules (4): 3',5'-cyclic AMP; GTP; NADPH; hydrogen peroxide
These relations were computed from reaction records, so a cited paper may support only one of the underlying steps.

Binary relations derived from the pathway's reactions:
- GTP affects AKT1 [PMID 8524413, 8617294, 8978681, 9065430, 9108028, 9109420 and 14 more]; F2RL2, PRKCI [PMID 14734537]; PARD6A, PRKCZ [PMID 11525734, 12610628, 14734537, 16157700, 17081755]; PIK3CA [PMID 1375946, 1381348, 1655887, 1718989, 7499247, 7509794 and 56 more]; PIK3R1 [PMID 1375946, 1381348, 1655887, 1718989, 7499247, 7509794 and 62 more].
- Each of hydrogen peroxide, NADPH affects PTPN1 [PMID 9624118, 11297536, 11864611, 12802338, 14966267, 15192089].
- 3',5'-cyclic AMP affects SGK1 [PMID 11096081].
- AKT1 changes the state of FOXO3 [PMID 10102273, 10358075, 10910908, 10995739, 11154281, 11875118 and 90 more]; INS [PMID 1321126, 1599438, 8244979, 10066179, 11579209]; RPS6KB1 [PMID 9488728, 10330191, 10849422].
- Each of CBL, CRK, RAPGEF1, SH2B2, SORBS1 changes the state of RHOQ [PMID 11309621, 11502760, 11821390].
- DOK1 changes the state of HRAS [PMID 7717978, 7806540, 7809106, 7983051, 8114695, 8144662 and 10 more].
- GAB1 changes the state of ABI1 [PMID 1374684, 1381348, 1652056, 2466336, 2833705, 7543144 and 163 more]; ABI2, WASF1 [PMID 1374684, 1381348, 1652056, 2466336, 2833705, 7543144 and 151 more]; ADAP1 [PMID 1652056, 7982920, 8052307, 9029085, 9307042, 9593664 and 24 more]; AKT1 [PMID 1374684, 1381348, 1652056, 2466336, 2833705, 7543144 and 193 more]; AKT2 [PMID 1374684, 1381348, 1652056, 2466336, 2833705, 7543144 and 149 more]; AKT3 [PMID 1374684, 1381348, 1652056, 2466336, 2833705, 7543144 and 144 more]; APC, ARHGEF4 [PMID 1652056, 7982920, 8052307, 9029085, 9307042, 9593664 and 24 more]; ARAP3 [PMID 1652056, 7982920, 8052307, 9029085, 9307042, 9593664 and 24 more]; ARF6 [PMID 1652056, 7982920, 8052307, 9029085, 9307042, 9593664 and 27 more]; BRK1, CYFIP2, NCKAP1, WASF2 [PMID 1374684, 1381348, 1652056, 2466336, 2833705, 7543144 and 159 more]; BTK [PMID 1374684, 1381348, 1652056, 2466336, 2833705, 7543144 and 159 more]; CYTH1 [PMID 1652056, 7982920, 8052307, 9029085, 9072969, 9307042 and 25 more]; CYTH2 [PMID 1652056, 7982920, 8052307, 9029085, 9072969, 9307042 and 27 more]; CYTH3 [PMID 1652056, 7982920, 8052307, 9029085, 9072969, 9307042 and 28 more]; DOK1 [PMID 1652056, 7982920, 8052307, 9029085, 9307042, 9593664 and 25 more]; EPS8 [PMID 1652056, 7982920, 8052307, 9029085, 9307042, 9593664 and 29 more]; GSN [PMID 1652056, 7982920, 8052307, 8744948, 9029085, 9307042 and 24 more]; HRAS [PMID 1549362, 1652056, 2116237, 2121370, 2833817, 7637787 and 55 more]; ITK [PMID 1374684, 1381348, 1652056, 2466336, 2833705, 7543144 and 147 more]; MTOR [PMID 1652056, 7982920, 8052307, 9029085, 9307042, 9593664 and 27 more]; PDPK1 [PMID 1374684, 1381348, 1652056, 2466336, 2833705, 7543144 and 147 more]; PIK3CA [PMID 1375946, 1381348, 1652056, 1718989, 7499247, 7513258 and 70 more]; PIK3R1 [PMID 1375946, 1381348, 1718989, 7499247, 7513258, 7629060 and 43 more]; RAC1 [PMID 1374684, 1381348, 1652056, 2466336, 2833705, 7479768 and 354 more]; SGK1 [PMID 1652056, 7982920, 8052307, 9029085, 9307042, 9593664 and 25 more]; SOS1 [PMID 1374684, 1381348, 1652056, 2466336, 2833705, 7543144 and 167 more]; VAV2 [PMID 1374684, 1381348, 1652056, 2466336, 2833705, 7543144 and 155 more].
- GRB14 changes the state of PRKCI, PRKCZ [PMID 8999972, 9348199, 15787604].
- GRB2 changes the state of ABI1 [PMID 1372019, 1374684, 1381348, 1652056, 2466336, 2833705 and 168 more]; ABI2, WASF1 [PMID 1372019, 1374684, 1381348, 1652056, 2466336, 2833705 and 156 more]; ADAP1 [PMID 1652056, 7982920, 8052307, 9029085, 9307042, 9593664 and 24 more]; AKT1 [PMID 1372019, 1374684, 1381348, 1652056, 2466336, 2833705 and 198 more]; AKT2 [PMID 1372019, 1374684, 1381348, 1652056, 2466336, 2833705 and 154 more]; AKT3 [PMID 1372019, 1374684, 1381348, 1652056, 2466336, 2833705 and 149 more]; APC, ARHGEF4 [PMID 1652056, 7982920, 8052307, 9029085, 9307042, 9593664 and 24 more]; ARAP3 [PMID 1652056, 7982920, 8052307, 9029085, 9307042, 9593664 and 24 more]; ARF6 [PMID 1652056, 7982920, 8052307, 9029085, 9307042, 9593664 and 27 more]; BRK1, CYFIP2, NCKAP1, WASF2 [PMID 1372019, 1374684, 1381348, 1652056, 2466336, 2833705 and 164 more]; BTK [PMID 1372019, 1374684, 1381348, 1652056, 2466336, 2833705 and 157 more]; CYTH1 [PMID 1652056, 7982920, 8052307, 9029085, 9072969, 9307042 and 25 more]; CYTH2 [PMID 1652056, 7982920, 8052307, 9029085, 9072969, 9307042 and 27 more]; CYTH3 [PMID 1652056, 7982920, 8052307, 9029085, 9072969, 9307042 and 28 more]; DOK1 [PMID 1652056, 7982920, 8052307, 9029085, 9307042, 9593664 and 26 more]; EPS8, SOS1 [PMID 1652056, 7982920, 8052307, 9029085, 9307042, 9593664 and 29 more]; GAB1 [PMID 1652056, 7982920, 8052307, 9029085, 9307042, 9593664 and 33 more]; GSN [PMID 1652056, 7982920, 8052307, 8744948, 9029085, 9307042 and 24 more]; HRAS [PMID 1371879, 1377053, 1379346, 1460037, 1532814, 1549362 and 247 more]; ITK [PMID 1652056, 7518558, 7982920, 8052307, 8629002, 8630736 and 29 more]; MTOR [PMID 1614535, 1652056, 7982920, 8052307, 9029085, 9307042 and 30 more]; PDPK1 [PMID 1372019, 1374684, 1381348, 1652056, 2466336, 2833705 and 151 more]; PIK3CA [PMID 1375946, 1381348, 1652056, 1718989, 7499247, 7513258 and 62 more]; PIK3R1 [PMID 1375946, 1381348, 1718989, 7499247, 7513258, 8383963 and 35 more]; PTPN1 [PMID 9624118, 11297536, 11864611, 12802338, 14966267, 15192089]; PTPN2 [PMID 11297536, 15192089]; RAC1 [PMID 1372019, 1374684, 1381348, 1652056, 2466336, 2833705 and 328 more]; SGK1 [PMID 1652056, 7982920, 8052307, 9029085, 9307042, 9593664 and 25 more]; VAV2 [PMID 1372019, 1374684, 1381348, 1652056, 2466336, 2833705 and 150 more].
- HRAS changes the state of ABI1 [PMID 1652056, 7982920, 8052307, 9029085, 9307042, 9593664 and 38 more]; ABI2, WASF1 [PMID 1652056, 7982920, 8052307, 9029085, 9307042, 9593664 and 25 more]; ADAP1 [PMID 1652056, 7982920, 8052307, 9029085, 9307042, 9593664 and 24 more]; AKT1 [PMID 1652056, 7637810, 7982920, 8052307, 8524413, 8617294 and 63 more]; AKT2, AKT3 [PMID 1652056, 7982920, 8052307, 9029085, 9307042, 9512493 and 24 more]; APC, ARHGEF4 [PMID 1652056, 7982920, 8052307, 9029085, 9307042, 9593664 and 24 more]; ARAP3 [PMID 1652056, 7982920, 8052307, 9029085, 9307042, 9593664 and 24 more]; ARF6 [PMID 1652056, 7982920, 8052307, 9029085, 9307042, 9593664 and 27 more]; BRK1, CYFIP2, NCKAP1 [PMID 1652056, 7982920, 8052307, 9029085, 9307042, 9593664 and 35 more]; BTK, ITK [PMID 1652056, 7982920, 8052307, 9029085, 9307042, 9326591 and 24 more]; CYTH1 [PMID 1652056, 7982920, 8052307, 9029085, 9072969, 9307042 and 25 more]; CYTH2 [PMID 1652056, 7982920, 8052307, 9029085, 9072969, 9307042 and 27 more]; CYTH3 [PMID 1652056, 7982920, 8052307, 9029085, 9072969, 9307042 and 28 more]; DOK1 [PMID 1652056, 7982920, 8052307, 9029085, 9307042, 9593664 and 25 more]; EPS8, SOS1 [PMID 1652056, 7982920, 8052307, 9029085, 9307042, 9593664 and 29 more]; GAB1 [PMID 1652056, 7982920, 8052307, 9029085, 9307042, 9593664 and 28 more]; GSN [PMID 1652056, 7982920, 8052307, 8744948, 9029085, 9307042 and 24 more]; MTOR [PMID 1652056, 7982920, 8052307, 9029085, 9307042, 9593664 and 27 more]; PDPK1 [PMID 1652056, 7982920, 8052307, 9029085, 9307042, 9593664 and 25 more]; PIK3CA [PMID 1375946, 1381348, 1652056, 1718989, 7499247, 7513258 and 55 more]; PIK3R1 [PMID 1375946, 1381348, 1718989, 7499247, 7513258, 8052307 and 28 more]; RAC1 [PMID 1652056, 7627555, 7982920, 8052307, 9029085, 9307042 and 67 more]; SGK1 [PMID 1652056, 7982920, 8052307, 9029085, 9307042, 9593664 and 25 more]; VAV2 [PMID 1652056, 7982920, 8052307, 9029085, 9307042, 9438848 and 25 more]; WASF2 [PMID 1652056, 7982920, 8052307, 9029085, 9307042, 9593664 and 34 more].
- INPP5D changes the state of DAPP1 [PMID 1374684, 1381348, 2466336, 2833705, 7543144, 7556092 and 131 more]; HRAS [PMID 1319997, 1379346, 2558572, 3144974, 7637786, 7684828 and 47 more]; PLEKHA1, PLEKHA2 [PMID 7556092, 8643691, 8723348, 8769125, 9111325, 9660833 and 21 more].
- INS changes the state of AKT1 [PMID 8524413, 8617294, 8978681, 9065430, 9108028, 9109420 and 23 more]; CAV1 [PMID 12036959, 16388599, 21705337, 22031853, 25512378]; HRAS [PMID 7806540, 7809106, 7983051, 8114695, 8144662, 8196603 and 8 more]; PIK3CA [PMID 1375946, 1381348, 1718989, 7499247, 7513258, 8383963 and 27 more]; PIK3R1 [PMID 1375946, 1381348, 1718989, 3511099, 7499247, 7513258 and 53 more]; PRKCI, PRKCZ [PMID 8999972, 9348199, 15787604]; PTPN1 [PMID 8999839, 9624118, 10807907, 11297536, 11864611, 12802338 and 2 more]; PTPN2 [PMID 11297536, 12612081, 15192089, 18819921]; SORBS1 [PMID 9447983, 11001060, 11997497, 14690593].
- INSR changes the state of AKT1 [PMID 8524413, 8617294, 8978681, 9065430, 9108028, 9109420 and 15 more]; AKT2 [PMID 8524413, 8978681, 9065430, 9109420, 12147684, 13678960 and 2 more]; HRAS [PMID 7806540, 7809106, 7983051, 8114695, 8144662, 8196603 and 6 more]; PIK3CA [PMID 1375946, 1381348, 1718989, 7499247, 7513258, 8383963 and 27 more]; PIK3R1 [PMID 1375946, 1381348, 1718989, 7499247, 7513258, 8383963 and 62 more]; PRKCI, PRKCZ [PMID 8999972, 9348199, 15787604]; PTPN1 [PMID 8999839, 9624118, 10807907, 11297536, 11864611, 12802338 and 2 more]; PTPN2 [PMID 11297536, 12612081, 15192089, 18819921]; SORBS1 [PMID 9447983, 11001060, 11997497, 14690593].
- IRS1 changes the state of HRAS [PMID 1371879, 1377053, 1569084, 1721591, 1898771, 7637786 and 107 more]; PIK3CA, PIK3R1 [PMID 1375946, 1381348, 1718989, 7499247, 7499365, 7513258 and 36 more]; PTPN1 [PMID 9624118, 11297536, 11864611, 12802338, 14966267, 15192089]; PTPN2 [PMID 11297536, 15192089]; SORBS1 [PMID 9447983, 11001060, 11997497, 14690593].
- NCK1 changes the state of HRAS [PMID 7806540, 7809106, 7983051, 8114695, 8144662, 8196603 and 6 more].
- PDPK1 changes the state of AKT1 [PMID 7637810, 8524413, 8617294, 8978681, 9065430, 9094314 and 1405 more]; AKT2 [PMID 7637810, 8524413, 8978681, 9065430, 9094314, 9109420 and 33 more]; PRKCI [PMID 8999972, 9348199, 15787604]; PRKCZ [PMID 8903320, 8999972, 9348199, 9768361, 9888881, 9889098 and 37 more].
- PIK3CA changes the state of ABI1 [PMID 1374684, 1381348, 1652056, 2466336, 2833705, 7543144 and 164 more]; ABI2, WASF1 [PMID 1374684, 1381348, 1652056, 2466336, 2833705, 7543144 and 152 more]; ADAP1 [PMID 1652056, 7982920, 8052307, 8744948, 9029085, 9307042 and 26 more]; AKT1 [PMID 1374684, 1381348, 1652056, 2466336, 2833705, 7543144 and 701 more]; AKT2 [PMID 1374684, 1381348, 1652056, 2466336, 2833705, 7543144 and 152 more]; AKT3 [PMID 1374684, 1381348, 1652056, 2466336, 2833705, 7543144 and 145 more]; APC, ARHGEF4 [PMID 1652056, 7982920, 8052307, 8744948, 9029085, 9307042 and 26 more]; ARAP3 [PMID 1652056, 7982920, 8052307, 8744948, 9029085, 9307042 and 26 more]; ARF6 [PMID 1652056, 7982920, 8052307, 8744948, 9029085, 9307042 and 40 more]; BRK1, CYFIP2, NCKAP1, WASF2 [PMID 1374684, 1381348, 1652056, 2466336, 2833705, 7543144 and 160 more]; BTK [PMID 1374684, 1381348, 1652056, 2466336, 2833705, 7543144 and 164 more]; CYTH1 [PMID 1652056, 7982920, 8052307, 8744948, 9029085, 9072969 and 27 more]; CYTH2 [PMID 1652056, 7982920, 8052307, 8744948, 9029085, 9072969 and 29 more]; CYTH3 [PMID 1652056, 7982920, 8052307, 8744948, 9029085, 9072969 and 30 more]; DOK1 [PMID 1652056, 7982920, 8052307, 8744948, 9029085, 9307042 and 27 more]; EPS8 [PMID 1652056, 7982920, 8052307, 8744948, 9029085, 9307042 and 31 more]; GAB1 [PMID 1374684, 1381348, 1652056, 2466336, 2833705, 7543144 and 148 more]; GSN [PMID 1652056, 7982920, 8052307, 8744948, 9029085, 9307042 and 25 more]; HRAS [PMID 1549362, 1652056, 2116237, 2121370, 2833817, 7637787 and 57 more]; ITK [PMID 1374684, 1381348, 1652056, 2466336, 2833705, 7543144 and 148 more]; MTOR [PMID 1652056, 7982920, 8052307, 8744948, 9029085, 9307042 and 29 more]; PDPK1 [PMID 1374684, 1381348, 1652056, 2466336, 2833705, 7543144 and 148 more]; RAC1 [PMID 1374684, 1381348, 1652056, 2466336, 2833705, 7543144 and 277 more]; SGK1 [PMID 1652056, 7982920, 8052307, 8744948, 9029085, 9307042 and 27 more]; SOS1 [PMID 1374684, 1381348, 1652056, 2466336, 2833705, 7543144 and 168 more]; VAV2 [PMID 1374684, 1381348, 1652056, 2466336, 2833705, 7543144 and 157 more].
- PIK3R1 changes the state of ABI1 [PMID 1372019, 1374684, 1381348, 1652056, 2466336, 2833705 and 169 more]; ABI2, WASF1 [PMID 1372019, 1374684, 1381348, 1652056, 2466336, 2833705 and 157 more]; ADAP1 [PMID 1652056, 7982920, 8052307, 8744948, 9029085, 9307042 and 26 more]; AKT1 [PMID 1372019, 1374684, 1381348, 1652056, 2466336, 2833705 and 1447 more]; AKT2 [PMID 1372019, 1374684, 1381348, 1652056, 2466336, 2833705 and 157 more]; AKT3 [PMID 1372019, 1374684, 1381348, 1652056, 2466336, 2833705 and 150 more]; APC, ARHGEF4 [PMID 1652056, 7982920, 8052307, 8744948, 9029085, 9307042 and 26 more]; ARAP3 [PMID 1652056, 7982920, 8052307, 8744948, 9029085, 9307042 and 26 more]; ARF6 [PMID 1652056, 7982920, 8052307, 8744948, 9029085, 9307042 and 40 more]; BRK1, CYFIP2, NCKAP1, WASF2 [PMID 1372019, 1374684, 1381348, 1652056, 2466336, 2833705 and 165 more]; BTK [PMID 1372019, 1374684, 1381348, 1652056, 2466336, 2833705 and 169 more]; CYTH1 [PMID 1652056, 7982920, 8052307, 8744948, 9029085, 9072969 and 27 more]; CYTH2 [PMID 1652056, 7982920, 8052307, 8744948, 9029085, 9072969 and 29 more]; CYTH3 [PMID 1652056, 7982920, 8052307, 8744948, 9029085, 9072969 and 30 more]; DOK1 [PMID 1652056, 7982920, 8052307, 8744948, 9029085, 9307042 and 27 more]; EPS8 [PMID 1652056, 7982920, 8052307, 8744948, 9029085, 9307042 and 31 more]; GAB1 [PMID 1372019, 1374684, 1381348, 1652056, 2466336, 2833705 and 153 more]; GSN, PIK3CA [PMID 1652056, 7982920, 8052307, 8744948, 9029085, 9307042 and 25 more]; HRAS [PMID 1549362, 1652056, 2116237, 2121370, 2833817, 7637787 and 57 more]; ITK [PMID 1372019, 1374684, 1381348, 1652056, 2466336, 2833705 and 153 more]; MTOR [PMID 1652056, 7982920, 8052307, 8744948, 9029085, 9307042 and 29 more]; PDPK1 [PMID 1372019, 1374684, 1381348, 1652056, 2466336, 2833705 and 153 more]; RAC1 [PMID 1372019, 1374684, 1381348, 1652056, 2466336, 2833705 and 351 more]; SGK1 [PMID 1652056, 7982920, 8052307, 8744948, 9029085, 9307042 and 27 more]; SOS1 [PMID 1372019, 1374684, 1381348, 1652056, 2466336, 2833705 and 173 more]; VAV2 [PMID 1372019, 1374684, 1381348, 1652056, 2466336, 2833705 and 162 more].
- PTPN1 changes the state of INS [PMID 1321126, 1599438, 8244979, 10066179, 11579209, 12612081 and 2 more]; PIK3CA, PIK3R1 [PMID 1375946, 1381348, 1718989, 7499247, 7513258, 8383963 and 27 more].
- PTPN11 changes the state of ABI1 [PMID 1374684, 1381348, 1652056, 2466336, 2833705, 7543144 and 163 more]; ABI2, WASF1 [PMID 1374684, 1381348, 1652056, 2466336, 2833705, 7543144 and 151 more]; ADAP1 [PMID 1652056, 7982920, 8052307, 9029085, 9307042, 9593664 and 24 more]; AKT1 [PMID 1374684, 1381348, 1652056, 2466336, 2833705, 7543144 and 193 more]; AKT2 [PMID 1374684, 1381348, 1652056, 2466336, 2833705, 7543144 and 149 more]; AKT3 [PMID 1374684, 1381348, 1652056, 2466336, 2833705, 7543144 and 144 more]; APC, ARHGEF4 [PMID 1652056, 7982920, 8052307, 9029085, 9307042, 9593664 and 24 more]; ARAP3 [PMID 1652056, 7982920, 8052307, 9029085, 9307042, 9593664 and 24 more]; ARF6 [PMID 1652056, 7982920, 8052307, 9029085, 9307042, 9593664 and 27 more]; BRK1, CYFIP2, NCKAP1, WASF2 [PMID 1374684, 1381348, 1652056, 2466336, 2833705, 7543144 and 159 more]; BTK [PMID 1374684, 1381348, 1652056, 2466336, 2833705, 7543144 and 159 more]; CYTH1 [PMID 1652056, 7982920, 8052307, 9029085, 9072969, 9307042 and 25 more]; CYTH2 [PMID 1652056, 7982920, 8052307, 9029085, 9072969, 9307042 and 27 more]; CYTH3 [PMID 1652056, 7982920, 8052307, 9029085, 9072969, 9307042 and 28 more]; DOK1 [PMID 1652056, 7982920, 8052307, 9029085, 9307042, 9593664 and 25 more]; EPS8 [PMID 1652056, 7982920, 8052307, 9029085, 9307042, 9593664 and 29 more]; GAB1 [PMID 1374684, 1381348, 1652056, 2466336, 2833705, 7543144 and 152 more]; GSN [PMID 1652056, 7982920, 8052307, 8744948, 9029085, 9307042 and 24 more]; HRAS [PMID 1371879, 1377053, 1549362, 1569084, 1604323, 1652056 and 177 more]; ITK [PMID 1374684, 1381348, 1652056, 2466336, 2833705, 7543144 and 147 more]; MTOR [PMID 1652056, 7982920, 8052307, 9029085, 9307042, 9593664 and 27 more]; PDPK1 [PMID 1374684, 1381348, 1652056, 2466336, 2833705, 7543144 and 146 more]; PIK3CA [PMID 1652056, 7982920, 8052307, 9029085, 9307042, 9593664 and 25 more]; RAC1 [PMID 1374684, 1381348, 1652056, 2466336, 2833705, 7543144 and 194 more]; SGK1 [PMID 1652056, 7982920, 8052307, 9029085, 9307042, 9593664 and 25 more]; SOS1 [PMID 1374684, 1381348, 1652056, 2466336, 2833705, 7543144 and 171 more]; VAV2 [PMID 1374684, 1381348, 1652056, 2466336, 2833705, 7543144 and 155 more].
- RAC1 changes the state of AKT1 [PMID 1374684, 1381348, 2466336, 2833705, 7543144, 7624799 and 134 more]; PIK3CA, PIK3R1 [PMID 1375946, 1381348, 1718989, 7499247, 7513258, 8383963 and 27 more].
- RASA1 changes the state of HRAS [PMID 1460037, 1532814, 1549362, 1604323, 1645724, 2116237 and 62 more].
- Each of RHOQ, TRIP10 changes the state of F2RL2, PARD6A, PRKCI, PRKCZ [PMID 14734537].
- RPS6KB1 changes the state of PIK3CA, PIK3R1 [PMID 1375946, 1381348, 1718989, 7499247, 7513258, 8383963 and 27 more].
- SGK1 changes the state of SCNN1A [PMID 10642508, 10720933, 11832334, 17381423, 19380724, 20525693].
- SHC1 changes the state of ABI1 [PMID 1374684, 1381348, 1652056, 2466336, 2833705, 7543144 and 163 more]; ABI2, WASF1 [PMID 1374684, 1381348, 1652056, 2466336, 2833705, 7543144 and 151 more]; ADAP1 [PMID 1652056, 7982920, 8052307, 9029085, 9307042, 9593664 and 24 more]; AKT1 [PMID 1374684, 1381348, 1652056, 2466336, 2833705, 7543144 and 184 more]; AKT2 [PMID 1374684, 1381348, 1652056, 2466336, 2833705, 7543144 and 149 more]; AKT3 [PMID 1374684, 1381348, 1652056, 2466336, 2833705, 7543144 and 144 more]; APC, ARHGEF4 [PMID 1652056, 7982920, 8052307, 9029085, 9307042, 9593664 and 24 more]; ARAP3 [PMID 1652056, 7982920, 8052307, 9029085, 9307042, 9593664 and 24 more]; ARF6 [PMID 1652056, 7982920, 8052307, 9029085, 9307042, 9593664 and 27 more]; BRK1, CYFIP2, NCKAP1, WASF2 [PMID 1374684, 1381348, 1652056, 2466336, 2833705, 7543144 and 159 more]; BTK [PMID 1374684, 1381348, 1652056, 2466336, 2833705, 7518558 and 157 more]; CYTH1 [PMID 1652056, 7982920, 8052307, 9029085, 9072969, 9307042 and 25 more]; CYTH2 [PMID 1652056, 7982920, 8052307, 9029085, 9072969, 9307042 and 27 more]; CYTH3 [PMID 1652056, 7982920, 8052307, 9029085, 9072969, 9307042 and 28 more]; DAPP1 [PMID 1374684, 1381348, 2466336, 2833705, 7543144, 7556092 and 131 more]; DOK1 [PMID 1652056, 7982920, 8052307, 9029085, 9307042, 9593664 and 26 more]; EPS8 [PMID 1652056, 7982920, 8052307, 9029085, 9307042, 9593664 and 29 more]; GAB1 [PMID 1374684, 1381348, 1652056, 2466336, 2833705, 7543144 and 147 more]; GSN [PMID 1652056, 7982920, 8052307, 8744948, 9029085, 9307042 and 24 more]; HRAS [PMID 1371879, 1377053, 1379346, 1460037, 1532814, 1549362 and 245 more]; ITK [PMID 1652056, 7518558, 7982920, 8052307, 8629002, 8630736 and 29 more]; MTOR [PMID 1614535, 1652056, 7982920, 8052307, 9029085, 9307042 and 30 more]; PDPK1 [PMID 1374684, 1381348, 1652056, 2466336, 2833705, 7543144 and 146 more]; PIK3CA [PMID 1375946, 1381348, 1652056, 1718989, 7499247, 7508938 and 67 more]; PIK3R1 [PMID 1375946, 1381348, 1718989, 7499247, 7508938, 7513258 and 39 more]; PLEKHA1, PLEKHA2 [PMID 7556092, 8643691, 9111325, 9824312, 9891043, 10499514 and 7 more]; PTPN1 [PMID 9624118, 11297536, 11864611, 12802338, 14966267, 15192089]; PTPN2 [PMID 11297536, 15192089]; RAC1 [PMID 1374684, 1381348, 1652056, 2466336, 2833705, 7543144 and 210 more]; SGK1 [PMID 1652056, 7982920, 8052307, 9029085, 9307042, 9593664 and 25 more].
- SHC1 changes the state of SOS1 [PMID 1374684, 1381348, 1652056, 2466336, 2833705, 7543144 and 155 more]; VAV2 [PMID 1374684, 1381348, 1652056, 2466336, 2833705, 7543144 and 145 more].
- SOS1 changes the state of ABI1, BRK1, CYFIP2, NCKAP1, WASF2 [PMID 1374684, 1381348, 1652056, 2466336, 2833705, 7543144 and 159 more]; ABI2, WASF1 [PMID 1374684, 1381348, 1652056, 2466336, 2833705, 7543144 and 151 more]; ADAP1 [PMID 1652056, 7982920, 8052307, 9029085, 9307042, 9593664 and 24 more]; AKT1 [PMID 1374684, 1381348, 1652056, 2466336, 2833705, 7543144 and 193 more]; AKT2 [PMID 1374684, 1381348, 1652056, 2466336, 2833705, 7543144 and 149 more]; AKT3 [PMID 1374684, 1381348, 1652056, 2466336, 2833705, 7543144 and 144 more]; APC, ARHGEF4 [PMID 1652056, 7982920, 8052307, 9029085, 9307042, 9593664 and 24 more]; ARAP3 [PMID 1652056, 7982920, 8052307, 9029085, 9307042, 9593664 and 24 more]; ARF6 [PMID 1652056, 7982920, 8052307, 9029085, 9307042, 9593664 and 27 more]; BTK [PMID 1374684, 1381348, 1652056, 2466336, 2833705, 7518558 and 152 more]; CYTH1 [PMID 1652056, 7982920, 8052307, 9029085, 9072969, 9307042 and 25 more]; CYTH2 [PMID 1652056, 7982920, 8052307, 9029085, 9072969, 9307042 and 27 more]; CYTH3 [PMID 1652056, 7982920, 8052307, 9029085, 9072969, 9307042 and 28 more]; DOK1 [PMID 1652056, 7982920, 8052307, 9029085, 9307042, 9593664 and 26 more]; GAB1 [PMID 1374684, 1381348, 1652056, 2466336, 2833705, 7543144 and 147 more]; GSN [PMID 1652056, 7982920, 8052307, 8744948, 9029085, 9307042 and 24 more]; HRAS [PMID 1371879, 1377053, 1379346, 1460037, 1532814, 1549362 and 261 more]; ITK [PMID 1652056, 7518558, 7982920, 8052307, 8629002, 8630736 and 29 more]; MTOR [PMID 1614535, 1652056, 7982920, 8052307, 9029085, 9307042 and 30 more]; PDPK1 [PMID 1374684, 1381348, 1652056, 2466336, 2833705, 7543144 and 146 more]; PIK3CA [PMID 1375946, 1381348, 1652056, 1718989, 7499247, 7513258 and 55 more]; PIK3R1 [PMID 1375946, 1381348, 1718989, 7499247, 7513258, 8383963 and 27 more]; PTPN1 [PMID 9624118, 11297536, 11864611, 12802338, 14966267, 15192089]; PTPN2 [PMID 11297536, 15192089]; RAC1 [PMID 1374684, 1381348, 1652056, 2466336, 2833705, 7479768 and 369 more]; SGK1 [PMID 1652056, 7982920, 8052307, 9029085, 9307042, 9593664 and 25 more]; VAV2 [PMID 1374684, 1381348, 1652056, 2466336, 2833705, 7543144 and 145 more].
- AKT1 controls phosphorylation of EIF4EBP1, RPS6KB1 [PMID 10330191]; FOXO3 [PMID 10102273, 10358075, 10910908, 10995739, 11154281, 11875118 and 88 more]; INSR [PMID 1321126, 1599438, 8244979, 10066179, 11579209].
- GRB10 controls phosphorylation of DOK1 [PMID 11551902].
- GRB14 controls phosphorylation of AKT1 [PMID 8524413, 8617294, 8978681, 9065430, 9108028, 9109420 and 12 more]; AKT2 [PMID 8524413, 8978681, 9065430, 9109420, 12147684]; SGK1 [PMID 11096081].
- Each of GRB2, SOS1 controls phosphorylation of AKT1 [PMID 8524413, 8617294, 8978681, 9065430, 9108028, 9109420 and 22 more]; DOK1 [PMID 11551902].
- INS controls phosphorylation of AKT1 [PMID 8524413, 8617294, 8978681, 9065430, 9108028, 9109420 and 12 more]; AKT2 [PMID 8524413, 8978681, 9065430, 9109420, 12147684]; CAV1 [PMID 12036959, 16388599]; CBL, SH2B2 [PMID 9447983, 11001060, 11997497, 14690593]; DOK1 [PMID 11551902, 14766979]; INPP5D [PMID 10499514]; SGK1 [PMID 11096081].
- INSR controls phosphorylation of AKT1 [PMID 8524413, 8617294, 8978681, 9065430, 9108028, 9109420 and 14 more]; AKT2 [PMID 8524413, 8978681, 9065430, 9109420, 12147684, 15996891 and 1 more]; CAV1 [PMID 12036959, 16388599]; CBL, SH2B2 [PMID 9447983, 11001060, 11997497, 14690593]; DOK1 [PMID 10688886, 11551902, 14766979, 15570572, 15592455, 16094384 and 20 more]; INPP5D [PMID 10499514]; SGK1 [PMID 11096081].
- IRS1 controls phosphorylation of CAV1 [PMID 12036959, 16388599]; CBL, SH2B2 [PMID 9447983, 11001060, 11997497, 14690593]; INPP5D [PMID 10499514].
- PDPK1 controls phosphorylation of AKT1 [PMID 7637810, 8524413, 8617294, 8978681, 9065430, 9094314 and 1399 more]; AKT2 [PMID 8524413, 8978681, 9065430, 9094314, 9109420, 9228007 and 27 more]; SGK1 [PMID 9764820, 10191262, 10357815, 11096081, 11500365, 11956329 and 9 more].
- PIK3CA controls phosphorylation of AKT1 [PMID 8524413, 8617294, 8978681, 9065430, 9108028, 9109420 and 540 more].
- PIK3R1 controls phosphorylation of AKT1 [PMID 8524413, 8617294, 8978681, 9065430, 9108028, 9109420 and 1285 more].
- PTPN1 controls phosphorylation of INSR [PMID 1321126, 1599438, 8244979, 8995282, 9609117, 10066179 and 6 more].
- PTPN11 controls phosphorylation of AKT1 [PMID 8524413, 8617294, 8978681, 9065430, 9108028, 9109420 and 22 more].
- RAC1 controls phosphorylation of AKT1 [PMID 8524413, 8617294, 8978681, 9065430, 9108028, 9109420 and 12 more].
- SGK1 controls phosphorylation of FOXO3 [PMID 10102273, 11154281, 26376801].
- SHC1 controls phosphorylation of AKT1 [PMID 8524413, 8617294, 8978681, 9065430, 9108028, 9109420 and 12 more]; DOK1 [PMID 11551902].
- AKT1 controls transport of INSR [PMID 1321126, 1599438, 8244979, 10066179, 11579209]; RPS6KB1 [PMID 10330191].
- Each of GRB14, INS, INSR controls transport of AKT1 [PMID 8524413, 8617294, 8978681, 9065430, 9108028, 9109420 and 12 more]; AKT2 [PMID 8524413, 8978681, 9065430, 9109420, 12147684].
- Each of GRB2, PTPN11, RAC1, SHC1, SOS1 controls transport of AKT1 [PMID 8524413, 8617294, 8978681, 9065430, 9108028, 9109420 and 12 more].
- PDPK1 controls transport of AKT1 [PMID 8524413, 8617294, 8978681, 9065430, 9094314, 9108028 and 28 more]; AKT2 [PMID 8524413, 8978681, 9065430, 9109420, 12147684].
- PIK3CA controls transport of AKT1 [PMID 8524413, 8617294, 8978681, 9065430, 9108028, 9109420 and 15 more].
- PIK3R1 controls transport of AKT1 [PMID 8524413, 8617294, 8978681, 9065430, 9108028, 9109420 and 14 more].
- PTPN1 controls transport of INSR [PMID 1321126, 1599438, 8244979, 10066179, 11579209, 12612081 and 2 more].
- Each of INS, INSR controls expression of PTPN1 [PMID 8244979].
- Each of GAB1, PTPN11, SOS1 catalyses a step that precedes the step catalysed by INPP5D [PMID 1374684, 1381348, 1652056, 2466336, 2833705, 7543144 and 164 more]; SHC1 [PMID 1652056, 7556092, 7982920, 8052307, 8643691, 9029085 and 34 more].
- GRB2 catalyses a step that precedes the step catalysed by INPP5D [PMID 1372019, 1374684, 1381348, 1652056, 2466336, 2833705 and 169 more]; SHC1 [PMID 1652056, 7556092, 7982920, 8052307, 8643691, 9029085 and 34 more].
- HRAS catalyses a step that precedes the step catalysed by INPP5D, SHC1 [PMID 1652056, 7556092, 7982920, 8052307, 8643691, 9029085 and 34 more].
- PIK3CA catalyses a step that precedes the step catalysed by INPP5D [PMID 1374684, 1381348, 1652056, 2174051, 2466336, 2833705 and 171 more]; SHC1 [PMID 1652056, 7556092, 7982920, 8052307, 8643691, 8744948 and 36 more].
- PIK3R1 catalyses a step that precedes the step catalysed by INPP5D [PMID 1372019, 1374684, 1381348, 1652056, 2174051, 2466336 and 176 more]; SHC1 [PMID 1652056, 7556092, 7982920, 8052307, 8643691, 8744948 and 36 more].
- SHC1 catalyses a step that precedes the step catalysed by INPP5D [PMID 1374684, 1381348, 1652056, 2466336, 2833705, 7543144 and 164 more].
- Each of GRB2, INSR, IRS1, SHC1, SOS1 controls production of hydrogen peroxide [PMID 11297536].
- INS controls production of hydrogen peroxide [PMID 11297536, 22031853].
- Found in complexes with one another: GRB2, INS, INSR, IRS1, PTPN1, SHC1 [PMID 7556090, 8112292, 9716598, 11377828, 11604231, 11897402 and 6 more].
- Found in complexes with one another: GRB2, INS, INSR, IRS1, SHC1, SOS1 [PMID 8112292, 9489702, 9716598, 11071869, 11377828, 11777939 and 6 more].
- Found in complexes with one another: GRB10, INS, INSR, SHC1.
- Found in complexes with one another: GRB14, INS, INSR, PDPK1.
- Found in complexes with one another: INS, INSR, IRS1, NCK2.
- Found in complexes with one another: INS, INSR, IRS1, PTPN11.
- Found in complexes with one another: INPP5D, SHC1.
- Found in complexes with one another: EXOC1, EXOC2, EXOC3, EXOC4, EXOC5, EXOC6, EXOC7, EXOC8 [PMID 11493706, 14681455, 22420621, 25964651, 26240175].
- Found in complexes with one another: CBL, CRK, RAPGEF1, SH2B2, SORBS1 [PMID 9546424, 9564038, 11001060, 11071869, 11114738, 11804588].
- Found in complexes with one another: DOK1, NCK1.
- Found in complexes with one another: DOK1, RASA1.
- Found in complexes with one another: F2RL2, PARD6A.
- Found in complexes with one another: PIK3CA, PIK3R1 [PMID 10372961, 10508235, 11114738, 13678960, 14681455, 15689573 and 7 more].
- Found in complexes with one another: RHOQ, TRIP10.